hsa-miR-7113-3p
Mus musculus, miRTarBase

Content: experimentally tested microRNA to target interactions; genes are those of the organism named

Weak evidence from HITS-CLIP聽, PMID 24038734 (2):
- Mapk8ip2 (mitogen-activated protein kinase 8 interacting protein 2)
- Timp3 (tissue inhibitor of metalloproteinase 3)
